EC 2.5.1.31: ditrans,polycis-undecaprenyl-diphosphate synthase [(2E,6E)-farnesyl-diphosphate specific] (BRENDA) (part 5 of 7)
Reaction: (2E,6E)-farnesyl diphosphate + 8 isopentenyl diphosphate = 8 diphosphate + ditrans,octacis-undecaprenyl diphosphate
Variants in Micrococcus luteus: R80A (Km-value for farnesyl diphosphate is 6.4fold higher than that for the wild-type enzyme. Km-value for (2Z,6E,10E)-geranylgeranyl diphosphate is 1.3fold lower than that of the wild-type enzyme. Km-value for isopentenyl diphosphate is 6.3fold higher than that of the wild-type enzyme. The turnover-number for farnesyl diphosphate is less than 1% of that of the wild-type enzyme) [Fujikura 2003]; F207S (site-directed mutagenesis, reduced activity, and 13fold increased Km for isopentenyl diphosphate compared to the wild-type enzyme) [Khare 2003]; F227S (site-directed mutagenesis) [Khare 2003]; W210A (site-directed mutagenesis, reduced activity, unaltered Km for both substrates compared to the wild-type enzyme) [Khare 2003]; W224A (site-directed mutagenesis, reduced activity, 6fold increased Km for farnesyl diphosphate, and 14fold increased Km for isopentenyl diphosphate compared to the wild-type enzyme) [Khare 2003]; Y148F (site-directed mutagenesis, reduced activity, unaltered Km for both substrates compared to the wild-type enzyme) [Khare 2003]; Y148S (site-directed mutagenesis, inactive mutant) [Khare 2003]; Y71S (site-directed mutagenesis, reduced activity, unaltered Km for both substrates compared to the wild-type enzyme) [Khare 2003]; A72L (mutation results in shorter ultimate products with C20-35) [Kharel 2006]; A72L/F73L (mutation results in shorter ultimate products with C20-35) [Kharel 2006]; A72L/F73L/W78L (mutation results in shorter ultimate products with C20-35) [Kharel 2006]; F223H (dramatically decreased catalytic activity when farnesyl diphosphate is used as allylic substrate) [Kharel 2006]; F73A (mutation results in shorter ultimate products with C20-35) [Kharel 2006]; F73L (mutation results in shorter ultimate products with C20-35) [Kharel 2006]; W78L (mutation results in shorter ultimate products with C20-35) [Kharel 2006]
Subunits in Micrococcus luteus: homodimer (2 * 29000, under physiological conditions) [Fujihashi 2001]; homodimer (2 * 49000) [Takahashi 2006]
Molecular weight in Micrococcus luteus: 47000-49000 Da (gel filtration) [Baba 1980]; 28900 Da (predicted) [Shimizu 1998]; 29000 Da (2 * 29000, under physiological conditions) [Fujihashi 2001]; 49000 Da (2 * 49000) [Takahashi 2006]
pH optimum in Micrococcus luteus: 7.5 [Allen 1985, Baba 1980]; 7.4 (assay at) [Koyama 1988]; 7.3 (assay at) [Kharel 2001]; 7.5 (assay at) [Fujikura 2003, Khare 2003, Fujikura 2008]
pH range in Micrococcus luteus: 7.5-9 (pH 7.5: activity maximum, pH 9.0: about 80% of maximal activity) [Baba 1980]
Temperature optimum in Micrococcus luteus: 37 °C (assay at) [Koyama 1988, Kharel 2001, Fujikura 2003, Fujikura 2008]; 30 °C (assay at) [Khare 2003]
Crystal structure in Micrococcus luteus: the overall structure is determined at 2.2 A resolution by multiple isomorphous replacement with anomalous scattering [Fujihashi 2001]; sitting-drop vapour-diffusion method with ammonium sulfate and lithium sulfate as precipitants [Fujihashi 1999]; the crystal structure is used for moelling with bound inhibitor tetramic acid [Teng 2012]
Cloning in Micrococcus luteus: expressed in Escherichia coli [Fujikura 2000, Kharel 2006, Fujikura 2008]; expression in Escherichia coli, no sequence similarity between E-prenyl diphosphate and Z-prenyl diphosphate synthases [Shimizu 1998]; expression of mutant enzymes R197S, R203S and E216Q in Escherichia coli [Kharel 2001]; mutated enzymes are overproduced in Escherichia coli [Fujikura 2003]; overexpression of wild-type and mutant enzymes in Escherichia coli strain JM109 [Khare 2003]
Names used in Micrococcus luteus: undecaprenyl diphosphate synthase [Fujikura 2000, Fujihashi 2001, Kharel 2001, Fujikura 2003, Khare 2003, Takahashi 2006, Fujikura 2008, Fujihashi 1999, Teng 2012]; cis-prenyl chain elongating enzyme [Fujihashi 2001]; UPS [Fujihashi 2001, Fujihashi 1999]; UPP synthase [Fujikura 2003, Khare 2003, Takahashi 2006, Fujikura 2008]; cis-type prenyl transferase [Khare 2003]; undecaprenyl pyrophosphate synthase [Kharel 2006]; UPP, C55 synthase [Kharel 2006]; UPPs [Teng 2012]

Protein in Staphylococcus aureus: uppS (Q6GHH5) (strains ATCC6538p (MSSA) and K24 (MRSA)) [Inokoshi 2016]; a methicillin-resistant strain [Zhu 2015]; A0A0H2XGF2 (gene uppsS) [Farha 2015]; studied in [Wang 2016, Concha 2016]; A0A0H2XGF2 [Czarny 2016]
Natural substrates and products in Staphylococcus aureus: (2E,6E)-farnesyl diphosphate + 8 isopentenyl diphosphate -> 8 diphosphate + ditrans,octacis-undecaprenyl diphosphate [Inokoshi 2016, Farha 2015, Czarny 2016, Concha 2016]; the precursor for C55-P, undecaprenyl diphosphate (UPP), is synthesized by the addition of eight C5 isopentenyl units (cis[Z]-configuration) onto C15-PP (all-trans [E])-farnesyl diphosphate (FPP) catalyzed by UPP synthase [Inokoshi 2016]
Substrates and products in Staphylococcus aureus: (2E,6E)-farnesyl diphosphate + 8 isopentenyl diphosphate -> 8 diphosphate + ditrans,octacis-undecaprenyl diphosphate [Zhu 2015]; (2E,6E)-farnesyl diphosphate + 8 isopentenyl diphosphate -> 8 diphosphate + ditrans,octacis-undecaprenyl diphosphate (the enzyme catalyzes the synthesis of the C55 lipid undecaprenyl diphosphate through eight consecutive condensations of isopentenyl pyrophosphate) [Czarny 2016]
Metals and ions in Staphylococcus aureus: Mg2+ [Inokoshi 2016]; Mg2+ (required) [Zhu 2015, Farha 2015]
Inhibitors (-) in Staphylococcus aureus: the inhibitors tested show antimicrobial, cytotoxic, and enzyme inhibitory activities, overview [Inokoshi 2016]; spirohexaline (the molecule shows weak inhibitory activity against catalytically related enzymes such as bacterial octaprenyl pyrophosphate synthase and yeast dehydrodolichyl pyrophosphate synthase, indicating that the compound preferentially inhibits UPP synthase. The inhibitor shows antimicrobial activity, particularly against Gram-positive bacteria including methicillin-resistant Staphylococcus aureus (MRSA), via inhibition of the UPP synthase activity. Molecular docking and homology modeling of UPP synthase-spirohexaline complex) [Inokoshi 2016]; viridicatumtoxin (originally isolated from Penicillium viridicatum, the molecule shows weak inhibitory activity against catalytically related enzymes such as bacterial octaprenyl pyrophosphate synthase and yeast dehydrodolichyl pyrophosphate synthase, indicating that the compound preferentially inhibits UPP synthase. The inhibitor shows antimicrobial activity, particularly against Gram-positive bacteria including methicillin-resistant Staphylococcus aureus (MRSA). Molecular modeling strongly suggests that the hydrophobic spirobicyclic ring of viridicatumtoxin interacts with three hydrophobic clefts of the active site in MRSA UPP synthase) [Inokoshi 2016]; viridicatumtoxin B (the inhibitor shows antimicrobial activity, particularly against Gram-positive bacteria including methicillin-resistant Staphylococcus aureus (MRSA), via inhibition of the UPP synthase activity) [Inokoshi 2016]; (2S,3R,4S,5S,6R)-2-(3-((4-((3-(4,5-dihydro-1H-imidazol-2-yl)-phenyl)ethynyl)phenyl)ethynyl)phenoxy)-6-(hydroxymethyl)-tetrahydro-2H-pyran-3,4,5-triol [Zhu 2015]; 1,4-bis(6-(1,4,5,6-tetrahydropyrimidin-2-yl)-1H-indol-2-yl)-benzene [Zhu 2015]; 1,4-bis(6-(4,5-dihydro-1H-imidazol-2-yl)-1H-indol-2-yl)benzene [Zhu 2015]; 2,2'-(5,5'-(1,3-phenylenebis(ethyne-2,1-diyl))bis(3-bromo-5,1-phenylene))diethanamine [Zhu 2015]; 2,2'-(E)-ethene-1,2-diylbis[6-(4,5-dihydro-1H-imidazol-2-yl)-1H-indole] [Zhu 2015]; 4,4'-[pentane-1,5-diylbis(oxy)]dibenzenecarboximidamide [Zhu 2015]; clomiphene [Zhu 2015]; screening of inhibitory activities of a series of amidine and bisamidine compounds against Staphylococcus aureus and Escherichia coli, overview [Zhu 2015]; N-[2-[(2-[1-[(3-amino-3-iminopropyl)amino]ethenyl]-1-methyl-1H-imidazol-4-yl)acetyl]-1-methyl-1H-imidazol-4-yl]-N2-(diaminomethylidene)glycinamide (weak inhibition) [Zhu 2015]
Inhibitors (-) in Staphylococcus aureus: N-[3-(4,5-dihydro-1H-imidazol-2-yl)phenyl]-N'-(3-phenoxyphenyl)biphenyl-4,4'-dicarboxamide [Zhu 2015]; N1,N4-bis(4-(4,5-dihydro-1H-imidazol-2-yl)phenyl)-2-nitroterephthalamide [Zhu 2015]; N1,N4-bis(4-(4,5-dihydro-1H-imidazol-2-yl)phenyl)-2-nitroterephthalamide dihydrochloride [Zhu 2015]; N4,N4'-bis(3-(1,4,5,6-tetrahydropyrimidin-2-yl)phenyl)biphenyl-4,4'-dicarboxamide [Zhu 2015]; N4,N4'-bis(3-(4,5-dihydro-1H-imidazol-2-yl)phenyl)-[1,1'-biphenyl]-4,4'-bicarboxamide (i.e. BPH-1358) [Zhu 2015]; N4,N4'-bis(3-(4,5-dihydro-1H-imidazol-2-yl)phenyl)biphenyl-4,4'-bis(carbothioamide) [Zhu 2015]; N4-(3-(4,5-dihydro-1H-imidazol-2-yl)phenyl)-N4'- (3-(((2S,3R,4S,5S,6R)-3,4,5-trihydroxy-6-(hydroxymethyl)tetrahydro-2H-pyran-2-yl)oxy)phenyl)-[1,1-biphenyl]-4,4-dicarboxamide [Zhu 2015]; N4-(3-(4,5-dihydro-1H-imidazol-2-yl)phenyl)-N4'-(3-(hexyloxy)-phenyl)-[1,1-biphenyl]-4,4-dicarboxamide [Zhu 2015]; N4-(3-(4,5-dihydro-1H-imidazol-2-yl)phenyl)-N4'-(3-methoxyphenyl)-[1,1-biphenyl]-4,4-dicarboxamide [Zhu 2015]; [1-hydroxy-2-(3-[3-[3-(2-hydroxy-2,2-bis-phosphono-ethyl)-biphenyl-3-ylsulfamoyl]-benzenesulfonylamino]-biphenyl-3-yl)-1-phosphono-ethyl]-phosphonic acid [Zhu 2015]; clomiphene (inhibits the synthesis of undecaprenyl phosphate, antagonizes the activity of targocil) [Farha 2015]; antagonistic interactions in high-throughput screening and in compound mode of action studies. MIC values and fractional inhibitory concentrations of combinations of clomiphene and antibiotics against strain CA-MRSA USA 300, overview [Farha 2015]; (5-bromo-2-[[3-(octyloxy)phenyl]methoxy]phenyl)phosphonic acid [Wang 2016]; 2-methoxy-6-[3-(octyloxy)benzamido]benzoic acid [Wang 2016]; 2-[3-(decyloxy)benzamido]-5-nitrobenzoic acid [Wang 2016]; 2-[3-(hexyloxy)benzamido]benzoic acid [Wang 2016]; 2-[3-(octyloxy)benzamido]-5-(trifluoromethoxy)benzoic acid [Wang 2016]; 2-[3-(octyloxy)benzamido]-5-phosphonobenzoic acid [Wang 2016]; 2-[3-(octyloxy)benzamido]benzoic acid [Wang 2016]; 2-[methyl[3-(octyloxy)benzoyl]amino]benzoic acid [Wang 2016]; 3-[3-(hexyloxy)benzamido]-4-hydroxybenzoic acid [Wang 2016]; 3-[3-(octyloxy)benzamido]benzene-1,2-dicarboxylic acid [Wang 2016]; 4,5-difluoro-2-[3-(octyloxy)benzamido]benzoic acid [Wang 2016]; 4-[3-(octyloxy)benzamido]benzene-1,3-dicarboxylic acid [Wang 2016]; 5-(diethoxyphosphoryl)-2-[3-(octyloxy)benzamido]benzoic acid [Wang 2016]; 5-(methanesulfonyl)-2-[3-(octyloxy)benzamido]benzoic acid [Wang 2016]; 5-bromo-2-[3-(3,3-dimethylbut-1-yn-1-yl)benzamido]benzoic acid [Wang 2016]
Inhibitors (-) in Staphylococcus aureus: 5-bromo-2-[3-(octyloxy)benzamido]benzoic acid [Wang 2016]; 5-chloro-2-[3-(octyloxy)benzamido]benzoic acid [Wang 2016]; 5-fluoro-2-[3-(hexyloxy)benzamido]benzoic acid [Wang 2016]; 5-fluoro-2-[3-(octyloxy)benzamido]benzoic acid [Wang 2016]; 5-hydroxy-2-[3-(octyloxy)benzamido]benzoic acid [Wang 2016]; 5-methoxy-2-[3-(octyloxy)benzamido]benzoic acid [Wang 2016]; 5-methoxy-4-(2-methoxyethoxy)-2-[3-(octyloxy)benzamido]benzoic acid [Wang 2016]; 5-[3-(octyloxy)benzamido]benzene-1,3-dicarboxylic acid [Wang 2016]; N-(2-carbamoylphenyl)-3-(octyloxy)benzamide [Wang 2016]; N-(4-bromo-2-carbamoylphenyl)-3,4-bis(2-methoxyethoxy)benzamide [Wang 2016]; [2-[3-(octyloxy)benzamido]phenyl]phosphonic acid [Wang 2016]; MAC-0547630 (the inhibitor shows great promise as a whole cell-active probe due to its selective and potent inhibition of undecaprenyl diphosphate synthase) [Czarny 2016]; MAC-0557874 [Czarny 2016]; MAC-0588238 [Czarny 2016]; MAC-0602693 [Czarny 2016]; a small-molecule screening platform for the discovery of inhibitors of undecaprenyl diphosphate synthase [Czarny 2016]; targocil [Czarny 2016]; N-(3-amino-3-oxopropyl)-1-benzyl-5-(4-methylphenyl)-N-([4-[(propan-2-yl)oxy]phenyl]methyl)-1H-pyrazole-4-carboxamide [Concha 2016]; N-(3-amino-3-oxopropyl)-5-(1-benzothiophen-5-yl)-1-benzyl-N-([4-[(propan-2-yl)oxy]phenyl]methyl)-1H-pyrazole-4-carboxamide [Concha 2016]
IC50 in Staphylococcus aureus: 0.004 mM for viridicatumtoxin (pH 7.5, 37°C) [Inokoshi 2016]; 0.009 mM for spirohexaline (pH 7.5, 37°C) [Inokoshi 2016]; 0.00011 mM for N4,N4'-bis(3-(4,5-dihydro-1H-imidazol-2-yl)phenyl)-[1,1'-biphenyl]-4,4'-bicarboxamide (pH 7.5, 37°C) [Zhu 2015]; 0.00036 mM for 1,4-bis(6-(4,5-dihydro-1H-imidazol-2-yl)-1H-indol-2-yl)benzene (pH 7.5, 37°C) [Zhu 2015]; 0.00036 mM for [1-hydroxy-2-(3-[3-[3-(2-hydroxy-2,2-bis-phosphono-ethyl)-biphenyl-3-ylsulfamoyl]-benzenesulfonylamino]-biphenyl-3-yl)-1-phosphono-ethyl]-phosphonic acid (pH 7.5, 37°C) [Zhu 2015]; 0.00039 mM for [1-hydroxy-2-(3-[3-[3-(2-hydroxy-2,2-bis-phosphono-ethyl)-biphenyl-3-ylsulfamoyl]-benzenesulfonylamino]-biphenyl-3-yl)-1-phosphono-ethyl]-phosphonic acid (pH 7.5, 37°C) [Zhu 2015]; 0.00047 mM for 1,4-bis(6-(1,4,5,6-tetrahydropyrimidin-2-yl)-1H-indol-2-yl)-benzene (pH 7.5, 37°C) [Zhu 2015]; 0.00068 mM for 1,4-bis(6-(1,4,5,6-tetrahydropyrimidin-2-yl)-1H-indol-2-yl)-benzene (pH 7.5, 37°C) [Zhu 2015]; 0.0014 mM for 2,2'-(5,5'-(1,3-phenylenebis(ethyne-2,1-diyl))bis(3-bromo-5,1-phenylene))diethanamine (pH 7.5, 37°C) [Zhu 2015]; 0.0017 mM for 1,4-bis(6-(4,5-dihydro-1H-imidazol-2-yl)-1H-indol-2-yl)benzene (pH 7.5, 37°C) [Zhu 2015]; 0.0021 mM for N4-(3-(4,5-dihydro-1H-imidazol-2-yl)phenyl)-N4'-(3-methoxyphenyl)-[1,1-biphenyl]-4,4-dicarboxamide (pH 7.5, 37°C) [Zhu 2015]; 0.0035 mM for N4,N4'-bis(3-(4,5-dihydro-1H-imidazol-2-yl)phenyl)biphenyl-4,4'-bis(carbothioamide) (pH 7.5, 37°C) [Zhu 2015]; 0.0045 mM for N4,N4'-bis(3-(1,4,5,6-tetrahydropyrimidin-2-yl)phenyl)biphenyl-4,4'-dicarboxamide (pH 7.5, 37°C) [Zhu 2015]; 0.0048 mM for N1,N4-bis(4-(4,5-dihydro-1H-imidazol-2-yl)phenyl)-2-nitroterephthalamide (pH 7.5, 37°C) [Zhu 2015]; 0.0049 mM for N1,N4-bis(4-(4,5-dihydro-1H-imidazol-2-yl)phenyl)-2-nitroterephthalamide dihydrochloride (pH 7.5, 37°C) [Zhu 2015]; 0.0051 mM for 2,2'-(E)-ethene-1,2-diylbis[6-(4,5-dihydro-1H-imidazol-2-yl)-1H-indole] (pH 7.5, 37°C) [Zhu 2015]; 0.0055 mM for N4,N4'-bis(3-(1,4,5,6-tetrahydropyrimidin-2-yl)phenyl)biphenyl-4,4'-dicarboxamide (pH 7.5, 37°C) [Zhu 2015]; 0.0056 mM for (2S,3R,4S,5S,6R)-2-(3-((4-((3-(4,5-dihydro-1H-imidazol-2-yl)-phenyl)ethynyl)phenyl)ethynyl)phenoxy)-6-(hydroxymethyl)-tetrahydro-2H-pyran-3,4,5-triol (pH 7.5, 37°C) [Zhu 2015]; 0.0057 mM for N-[3-(4,5-dihydro-1H-imidazol-2-yl)phenyl]-N'-(3-phenoxyphenyl)biphenyl-4,4'-dicarboxamide (pH 7.5, 37°C) [Zhu 2015]; 0.0061 mM for 2,2'-(5,5'-(1,3-phenylenebis(ethyne-2,1-diyl))bis(3-bromo-5,1-phenylene))diethanamine (pH 7.5, 37°C) [Zhu 2015]
IC50 in Staphylococcus aureus: 0.0075 mM for clomiphene (pH 7.3, 37°C) [Zhu 2015, Farha 2015]; 0.0089 mM for N4-(3-(4,5-dihydro-1H-imidazol-2-yl)phenyl)-N4'-(3-(hexyloxy)-phenyl)-[1,1-biphenyl]-4,4-dicarboxamide (pH 7.5, 37°C) [Zhu 2015]; 0.0092 mM for N4,N4'-bis(3-(4,5-dihydro-1H-imidazol-2-yl)phenyl)biphenyl-4,4'-bis(carbothioamide) (pH 7.5, 37°C) [Zhu 2015]; 0.0094 mM for N4-(3-(4,5-dihydro-1H-imidazol-2-yl)phenyl)-N4'-(3-methoxyphenyl)-[1,1-biphenyl]-4,4-dicarboxamide (pH 7.5, 37°C) [Zhu 2015]; 0.011 mM for N-[3-(4,5-dihydro-1H-imidazol-2-yl)phenyl]-N'-(3-phenoxyphenyl)biphenyl-4,4'-dicarboxamide (pH 7.5, 37°C) [Zhu 2015]; 0.012 mM for 2,2'-(E)-ethene-1,2-diylbis[6-(4,5-dihydro-1H-imidazol-2-yl)-1H-indole] (pH 7.5, 37°C) [Zhu 2015]; 0.014 mM for (2S,3R,4S,5S,6R)-2-(3-((4-((3-(4,5-dihydro-1H-imidazol-2-yl)-phenyl)ethynyl)phenyl)ethynyl)phenoxy)-6-(hydroxymethyl)-tetrahydro-2H-pyran-3,4,5-triol (pH 7.5, 37°C) [Zhu 2015]; 0.025 mM for N4-(3-(4,5-dihydro-1H-imidazol-2-yl)phenyl)-N4'-(3-(hexyloxy)-phenyl)-[1,1-biphenyl]-4,4-dicarboxamide (pH 7.5, 37°C) [Zhu 2015]; 0.24 mM for 4,4'-[pentane-1,5-diylbis(oxy)]dibenzenecarboximidamide (pH 7.5, 37°C) [Zhu 2015]; 0.38 mM for N4-(3-(4,5-dihydro-1H-imidazol-2-yl)phenyl)-N4'- (3-(((2S,3R,4S,5S,6R)-3,4,5-trihydroxy-6-(hydroxymethyl)tetrahydro-2H-pyran-2-yl)oxy)phenyl)-[1,1-biphenyl]-4,4-dicarboxamide (pH 7.5, 37°C) [Zhu 2015]; 0.4 mM for 4,4'-[pentane-1,5-diylbis(oxy)]dibenzenecarboximidamide (pH 7.5, 37°C) [Zhu 2015]; 0.53 mM for N4-(3-(4,5-dihydro-1H-imidazol-2-yl)phenyl)-N4'- (3-(((2S,3R,4S,5S,6R)-3,4,5-trihydroxy-6-(hydroxymethyl)tetrahydro-2H-pyran-2-yl)oxy)phenyl)-[1,1-biphenyl]-4,4-dicarboxamide (pH 7.5, 37°C) [Zhu 2015]; 1 mM for N-[2-[(2-[1-[(3-amino-3-iminopropyl)amino]ethenyl]-1-methyl-1H-imidazol-4-yl)acetyl]-1-methyl-1H-imidazol-4-yl]-N2-(diaminomethylidene)glycinamide (pH 7.5, 37°C) [Zhu 2015]; 1.4 mM for N-[2-[(2-[1-[(3-amino-3-iminopropyl)amino]ethenyl]-1-methyl-1H-imidazol-4-yl)acetyl]-1-methyl-1H-imidazol-4-yl]-N2-(diaminomethylidene)glycinamide (pH 7.5, 37°C) [Zhu 2015]; 0.00032 mM for 5-fluoro-2-[3-(octyloxy)benzamido]benzoic acid (pH and temperature not specified in the publication, mutant enzyme Y246D) [Wang 2016]; 0.00033 mM for 5-fluoro-2-[3-(octyloxy)benzamido]benzoic acid (pH and temperature not specified in the publication, mutant enzyme Y246D) [Wang 2016]; 0.00054 mM for 5-bromo-2-[3-(octyloxy)benzamido]benzoic acid (pH and temperature not specified in the publication, mutant enzyme Y246D) [Wang 2016]
IC50 in Staphylococcus aureus: 0.0006 mM for 5-chloro-2-[3-(octyloxy)benzamido]benzoic acid (pH and temperature not specified in the publication, mutant enzyme Y246D) [Wang 2016]; 0.00078 mM for 2-[3-(octyloxy)benzamido]-5-(trifluoromethoxy)benzoic acid (pH and temperature not specified in the publication, mutant enzyme Y246D) [Wang 2016]; 0.00096 mM for 4,5-difluoro-2-[3-(octyloxy)benzamido]benzoic acid (pH and temperature not specified in the publication, mutant enzyme Y246D) [Wang 2016]; 0.0013 mM for 5-hydroxy-2-[3-(octyloxy)benzamido]benzoic acid (pH and temperature not specified in the publication, mutant enzyme Y246D) [Wang 2016]; 0.0013 mM for 5-methoxy-2-[3-(octyloxy)benzamido]benzoic acid (pH and temperature not specified in the publication, mutant enzyme Y246D) [Wang 2016]; 0.0016 mM for 2-[3-(octyloxy)benzamido]benzoic acid (pH and temperature not specified in the publication, mutant enzyme Y246D) [Wang 2016]; 0.002 mM for 5-(methanesulfonyl)-2-[3-(octyloxy)benzamido]benzoic acid (pH and temperature not specified in the publication, mutant enzyme Y246D) [Wang 2016]; 0.0024 mM for 2-[3-(hexyloxy)benzamido]benzoic acid (pH and temperature not specified in the publication, mutant enzyme Y246D) [Wang 2016]; 0.0025 mM for (5-bromo-2-[[3-(octyloxy)phenyl]methoxy]phenyl)phosphonic acid (pH and temperature not specified in the publication, mutant enzyme Y246D) [Wang 2016]; 0.003 mM for 2-[3-(octyloxy)benzamido]-5-phosphonobenzoic acid (pH and temperature not specified in the publication, mutant enzyme Y246D) [Wang 2016]; 0.0032 mM for 5-(diethoxyphosphoryl)-2-[3-(octyloxy)benzamido]benzoic acid (pH and temperature not specified in the publication, mutant enzyme Y246D) [Wang 2016]; 0.0034 mM for 5-(diethoxyphosphoryl)-2-[3-(octyloxy)benzamido]benzoic acid (pH and temperature not specified in the publication, mutant enzyme Y246D) [Wang 2016]; 0.0045 mM for 3-[3-(octyloxy)benzamido]benzene-1,2-dicarboxylic acid (pH and temperature not specified in the publication, mutant enzyme Y246D) [Wang 2016]; 0.0049 mM for 5-fluoro-2-[3-(hexyloxy)benzamido]benzoic acid (pH and temperature not specified in the publication, mutant enzyme Y246D) [Wang 2016]; 0.0049 mM for 2-[3-(decyloxy)benzamido]-5-nitrobenzoic acid (pH and temperature not specified in the publication, mutant enzyme Y246D) [Wang 2016]; 0.0049 mM for 3-[3-(hexyloxy)benzamido]-4-hydroxybenzoic acid (pH and temperature not specified in the publication, mutant enzyme Y246D) [Wang 2016]; 0.006 mM for 2-methoxy-6-[3-(octyloxy)benzamido]benzoic acid (pH and temperature not specified in the publication, mutant enzyme Y246D) [Wang 2016]
IC50 in Staphylococcus aureus: 0.0069 mM for 5-bromo-2-[3-(3,3-dimethylbut-1-yn-1-yl)benzamido]benzoic acid (pH and temperature not specified in the publication, mutant enzyme Y246D) [Wang 2016]; 0.007 mM for 5-[3-(octyloxy)benzamido]benzene-1,3-dicarboxylic acid (pH and temperature not specified in the publication, mutant enzyme Y246D) [Wang 2016]; 0.008 mM for 2-[methyl[3-(octyloxy)benzoyl]amino]benzoic acid (pH and temperature not specified in the publication, mutant enzyme Y246D) [Wang 2016]; 0.0085 mM for 4-[3-(octyloxy)benzamido]benzene-1,3-dicarboxylic acid (pH and temperature not specified in the publication, mutant enzyme Y246D) [Wang 2016]; 0.01 mM for 5-methoxy-4-(2-methoxyethoxy)-2-[3-(octyloxy)benzamido]benzoic acid (pH and temperature not specified in the publication, mutant enzyme Y246D) [Wang 2016]; 0.039 mM for [2-[3-(octyloxy)benzamido]phenyl]phosphonic acid (pH and temperature not specified in the publication, mutant enzyme Y246D) [Wang 2016]; 0.06 mM for N-(2-carbamoylphenyl)-3-(octyloxy)benzamide (pH and temperature not specified in the publication, mutant enzyme Y246D) [Wang 2016]; 0.13 mM for N-(4-bromo-2-carbamoylphenyl)-3,4-bis(2-methoxyethoxy)benzamide (pH and temperature not specified in the publication, mutant enzyme Y246D) [Wang 2016]; 0.0016 mM for MAC-0547630 (pH and temperature not specified in the publication) [Czarny 2016]; 0.038 mM for MAC-0588238 (pH and temperature not specified in the publication) [Czarny 2016]; 0.0397 mM for MAC-0557874 (pH and temperature not specified in the publication) [Czarny 2016]; 0.00019 mM for N-(3-amino-3-oxopropyl)-5-(1-benzothiophen-5-yl)-1-benzyl-N-([4-[(propan-2-yl)oxy]phenyl]methyl)-1H-pyrazole-4-carboxamide (pH and temperature not specified in the publication, mutant enzyme Y246D) [Concha 2016]; 0.00097 mM for N-(3-amino-3-oxopropyl)-1-benzyl-5-(4-methylphenyl)-N-([4-[(propan-2-yl)oxy]phenyl]methyl)-1H-pyrazole-4-carboxamide (pH and temperature not specified in the publication, mutant enzyme Y246D) [Concha 2016]
Function in Staphylococcus aureus: molecular docking and homology modeling of UPP synthase [Inokoshi 2016]; physiological function (undecaprenyl diphosphate synthase catalyzes the synthesis of a polyisoprenoid that is essential for both peptidoglycan and cell wall teichoic acid, WTA, synthesis. UppS might be an auxiliary factor involved in methicillin resistance of methicillin-resistant Staphylococcus aureus) [Farha 2015]; metabolism (essential enzyme in bacterial cell wall synthesis) [Concha 2016]
Localisation in Staphylococcus aureus: cell wall [Farha 2015]
Subunits in Staphylococcus aureus: homodimer [Czarny 2016]
pH optimum in Staphylococcus aureus: 7.5 (assay at) [Inokoshi 2016, Zhu 2015]; 7.3 (assay at) [Farha 2015]
Temperature optimum in Staphylococcus aureus: 37 °C (assay at) [Inokoshi 2016, Zhu 2015, Farha 2015]
Thermal stability in Staphylococcus aureus: 53 °C (the Tm of the UppS protein alone is 52.8 °C. In the presence of 0.01 mM inhibitor, the Tm shows a significant shift to higher temperature. The change in Tm is observed to be +8°C and +11°C with N-(3-amino-3-oxopropyl)-5-(benzo[b]thiophen-5-yl)-1-benzyl-N-(4-isopropoxybenzyl)-1H-pyrazole-4-carboxamide and N-(3-amino-3-oxopropyl)-1-benzyl-N-(4-isopropoxybenzyl)-5-(p-tolyl)-1H-pyrazole-4-carboxamide) [Concha 2016]
Application in Staphylococcus aureus: pharmacology (the enzyme is an attractive drug target since it is not used by humans) [Wang 2016]
Names used in Staphylococcus aureus: di-trans-poly-cis-decaprenyl cistransferase [Inokoshi 2016]; undecaprenyl pyrophosphate synthase [Inokoshi 2016]; UPP synthase [Inokoshi 2016]; undecaprenyl diphosphate synthase [Zhu 2015, Czarny 2016]; UPPs [Zhu 2015, Farha 2015, Wang 2016, Czarny 2016, Concha 2016]; undecaprenyl diphosphate phosphatase [Wang 2016]

Protein in Bacillus subtilis: studied in [Takahashi 1982, Allen 1985, Ohnuma 1989]; gene uppS [Inaoka 2012]; gene uppS1 containing a single-point mutation in the ribosome-binding site of the uppS gene, mutant strain HB13564 [Lee 2013]; uppS (O31751) [Czarny 2016]
Natural substrates and products in Bacillus subtilis: involved in the biosynthesis of long-chain polyprenyl diphosphate required as a carbohydrate carrier in the biosynthesis of a variety of bacterial cell envelope components [Allen 1985]; kinetic experiments with artificial substrate homologues [Ohnuma 1989]; (2E,6E)-farnesyl diphosphate + 8 isopentenyl diphosphate -> 8 diphosphate + ditrans,octacis-undecaprenyl diphosphate [Czarny 2016]
Substrates and products in Bacillus subtilis: (2E,6E)-farnesyl diphosphate + 8 isopentenyl diphosphate -> 8 diphosphate + ditrans,octacis-undecaprenyl diphosphate [Takahashi 1982, Allen 1985, Ohnuma 1989]; (2E,6E,10E)-geranylgeranyl diphosphate + isopentenyl diphosphate -> ? [Takahashi 1982]; (2Z,6E)-famesyl diphosphate + isopentenyl diphosphate -> ? [Takahashi 1982]; (2Z,6E,10E)-geranylgeranyl diphosphate + isopentenyl diphosphate -> ? [Takahashi 1982, Ohnuma 1989]; (2Z,6E,10E,14E)-farnesylgeranyl diphosphate + isopentenyl diphosphate -> ? [Takahashi 1982]; (2Z,6Z,10E,14E)-farnesylgeranyl diphosphate + isopentenyl diphosphate -> ? [Takahashi 1982]; (Z,E)-geranylgeranyl diphosphate + isopentenyl diphosphate -> ? [Takahashi 1982]; (Z,E,E,E)-geranylgeranyl diphosphate + isopentenyl diphosphate -> ? [Takahashi 1982]; isopentenyl diphosphate + farnesyl diphosphate -> C55-polyprenyl diphosphate + C50-polyprenyl diphosphate + diphosphate ((E,E)-farnesyl diphosphate or (Z,E)-farnesyl diphosphate; product: C50-polyprenyl diphosphate and C55-polyprenyl diphosphate in the ratio of 3:1 from (Z,E,E,E)-farnesylgeranyl diphosphate and in the ratio 3:2 from (Z,Z,E,E)-farnesylgeranyl diphosphate) [Takahashi 1982]; isopentenyl diphosphate + farnesyl diphosphate -> C55-polyprenyl diphosphate + C50-polyprenyl diphosphate + diphosphate ((E,E)-farnesyl diphosphate or (Z,E)-farnesyl diphosphate; product: C50-polyprenyl diphosphate and C55-polyprenyl diphosphate with Z,E mixed stereochemistry) [Takahashi 1982]; isopentenyl diphosphate + farnesyl diphosphate -> C55-polyprenyl diphosphate + C50-polyprenyl diphosphate + diphosphate ((E,E)-farnesyl diphosphate or (Z,E)-farnesyl diphosphate; product: formation of C50-polyprenyl diphosphate and C55-polyprenyl diphosphate in the ratio of 1:4 from (E,E)-farnesyl diphosphate and in the ratio of 4:1 from (Z,E)-farnesyl diphosphate) [Takahashi 1982]; isopentenyl diphosphate + farnesyl diphosphate -> C55-polyprenyl diphosphate + C50-polyprenyl diphosphate + diphosphate ((Z,E,E,E)-farnesylgeranyl diphosphate or (Z,Z,E,E)-farnesylgeranyl diphosphate; product: C50-polyprenyl diphosphate and C55-polyprenyl diphosphate in the ratio of 3:1 from (Z,E,E,E)-farnesylgeranyl diphosphate and in the ratio 3:2 from (Z,Z,E,E)-farnesylgeranyl diphosphate) [Takahashi 1982]; isopentenyl diphosphate + farnesyl diphosphate -> C55-polyprenyl diphosphate + C50-polyprenyl diphosphate + diphosphate ((Z,E,E,E)-farnesylgeranyl diphosphate or (Z,Z,E,E)-farnesylgeranyl diphosphate; product: C50-polyprenyl diphosphate and C55-polyprenyl diphosphate with Z,E mixed stereochemistry) [Takahashi 1982]
Substrates and products in Bacillus subtilis: isopentenyl diphosphate + farnesyl diphosphate -> C55-polyprenyl diphosphate + C50-polyprenyl diphosphate + diphosphate ((Z,E,E,E)-farnesylgeranyl diphosphate or (Z,Z,E,E)-farnesylgeranyl diphosphate; product: formation of C50-polyprenyl diphosphate and C55-polyprenyl diphosphate in the ratio of 1:4 from (E,E)-farnesyl diphosphate and in the ratio of 4:1 from (Z,E)-farnesyl diphosphate) [Takahashi 1982]; isopentenyl diphosphate + geranyl diphosphate -> C55-polyprenyl diphosphate + C50-polyprenyl diphosphate + diphosphate [Takahashi 1982, Allen 1985]; isopentenyl diphosphate + geranylgeranyl diphosphate -> C55-polyprenyl diphosphate + C50-polyprenyl diphosphate + diphosphate ((E,E,E)-geranylgeranyl diphosphate or (Z,E,E)-geranylgeranyl diphosphate; product: C50-prenyl diphosphate and C55-prenyl diphosphate in the ratio of 2:3 from (E,E,E)-geranyl diphosphate and in the ratio 1:3 from (Z,E,E)-geranylgeranyl diphosphate) [Takahashi 1982]; isopentenyl diphosphate + neryl diphosphate -> C55-polyprenyl diphosphate + C50-polyprenyl diphosphate + diphosphate (product: C45 prenyl diphosphate, C50 prenyl diphosphate and C55 prenyl diphosphate in the ratio of 2:10:1) [Takahashi 1982]; neryl diphosphate + isopentenyl diphosphate -> ? [Takahashi 1982]; isopentenyl diphosphate + farnesyl diphosphate -> C55-polyprenyl diphosphate + C50-polyprenyl diphosphate + diphosphate [Allen 1985]; isopentenyl diphosphate + geranylgeranyl diphosphate -> C55-polyprenyl diphosphate + C50-polyprenyl diphosphate + diphosphate [Allen 1985]; isopentenyl diphosphate + neryl diphosphate -> C55-polyprenyl diphosphate + C50-polyprenyl diphosphate + diphosphate [Allen 1985]; (E)-3-methyl-3-pentenyl diphosphate + isopentenyl diphosphate -> ? (reactive as substrate and competitive inhibition profile) [Ohnuma 1989]; Z-isomer ZHIPP, (Z)-3-methyl-3-pentenyl diphosphate, which is not accepted as substrate by the enzyme, exhibits no inhibition on the synthase reaction [Ohnuma 1989]; (2E,6E)-farnesyl diphosphate + 8 isopentenyl diphosphate -> 8 diphosphate + ditrans,octacis-undecaprenyl diphosphate (the enzyme catalyzes the synthesis of the C55 lipid undecaprenyl diphosphate through eight consecutive condensations of isopentenyl pyrophosphate) [Czarny 2016]
Metals and ions in Bacillus subtilis: K+ (stimulates in presence of Mg2+) [Takahashi 1982, Allen 1985]; Mg2+ (divalent cation required) [Takahashi 1982, Allen 1985]; Mg2+ (optimal activity at 5 mM, required) [Takahashi 1982]; Mn2+ (can partially replace Mg2+) [Takahashi 1982, Allen 1985]; Mn2+ (can partially replace Mg2+, optimal activity at 0.5 mM) [Takahashi 1982]; Na+ (stimulates in presence of Mg2+) [Takahashi 1982, Allen 1985]; NH4+ (stimulates in presence of Mg2+) [Takahashi 1982, Allen 1985]; Zn2+ (can partially replace Mg2+) [Takahashi 1982, Allen 1985]; Co2+ (divalent cation required) [Allen 1985]; Mg2+ (best stimulation by Mg2+. Mn2+ and Zn2+ may partially replace Mn2+) [Allen 1985]; Mn2+ (best stimulation by Mg2+. Mn2+ and Zn2+ may partially replace Mn2+) [Allen 1985]
Activators (+) in Bacillus subtilis: polyamines (stimulate in presence of Mg2+) [Takahashi 1982]; putrescine (stimulates) [Takahashi 1982]; Triton X-100 [Takahashi 1982]; Tween 80 (stimulates) [Takahashi 1982]; deoxycholate (weak stimulation) [Allen 1985]; lecithin (weak stimulation) [Allen 1985]; Triton X-100 (strong stimulation) [Allen 1985]; Tween 80 (strong stimulation) [Allen 1985]
Inhibitors (-) in Bacillus subtilis: NH4+ (20 mM, 20% inhibition) [Takahashi 1982]; (2E,6E,10E)-4-methylfarnesyl diphosphate (competitive inhibitor against (2Z,6E,10E)-geranylgeranyl diphosphate) [Ohnuma 1989]; (2Z,6E,10E)-4-methyl-geranylgeranyl diphosphate (allylic substrate homologue, competitive inhibitor against the allylic primer. It also acts as a strong noncompetitive inhibitor against isopentenyl diphosphate) [Ohnuma 1989]; (E)-3-methyl-3-pentenyl diphosphate (reactive as substrate and competitive inhibition profile) [Ohnuma 1989]; Z-isomer ZHIPP, (Z)-3-methyl-3-pentenyl diphosphate, which is not accepted as substrate by the enzyme, exhibited no inhibition on the synthase reaction [Ohnuma 1989]; 1-[3-fluoro-4-(4-[[2-(thiophen-2-yl)-1,3-thiazol-4-yl]methyl]piperazin-1-yl)phenyl]ethan-1-one [Czarny 2016]; 2,6-bis(5-bromo-2-hydroxyphenyl)-3,5-dimethylpiperidin-4-one [Czarny 2016]; 3-ethoxy-2-methyl-6-(4-phenyl-1H-pyrazol-3-yl)phenol [Czarny 2016]; 4-(benzyloxy)-3-bromo-5-methoxy-N-[(oxolan-2-yl)methyl]benzamide [Czarny 2016]; 7-(azepan-1-yl)-3-(4-fluorophenyl)-5-methylpyrazolo[1,5-a]pyrimidine [Czarny 2016]; MAC-0547630 (the inhibitor shows great promise as a whole cell-active probe due to its selective and potent inhibition of undecaprenyl diphosphate synthase) [Czarny 2016]; MAC-0557874 [Czarny 2016]; MAC-0588238 [Czarny 2016]; MAC-0602693 [Czarny 2016]; a small-molecule screening platform for the discovery of inhibitors of undecaprenyl diphosphate synthase; small-molecule screening platform for the discovery of inhibitors of undecaprenyl diphosphate synthase [Czarny 2016]; targocil [Czarny 2016]

References:
[Takahashi 1982] Takahashi, I.; Ogura, K. Prenyltransferases of Bacillus subtilis: undecaprenyl pyrophosphate synthetase and geranylgeranyl pyrophosphate synthetase (1982), J. Biochem., 92, 1527-1537.
[Allen 1985] Allen, C.M. Purification and characterization of undecaprenylpyrophosphate synthetase (1985), Methods Enzymol., 110, 281-299.
[Koyama 1988] Koyama, T.; Yoshida, I.; Ogura, K. Undecaprenyl diphosphate synthase from Micrococcus luteus B-P 26: essential factors for the enzymatic activity (1988), J. Biochem., 103, 867-871.
[Baba 1980] Baba, T.; Allen, C.M. Prenyl transferases from Micrococcus luteus: characterization of undecaprenyl pyrophosphate synthetase (1980), Arch. Biochem. Biophys., 200, 474-484.
[Fujikura 2000] Fujikura, K.; Zhang, Y.W.; Yoshizaki, H.; Nishino, T.; Koyama, T. Significance of Asn-77 and Trp-78 in the catalytic function of undecaprenyl diphosphate synthase of Micrococcus luteus B-P 26 (2000), J. Biochem., 128, 917-922.
[Shimizu 1998] Shimizu, N.; Koyama, T.; Ogura, K. Molecular cloning, expression, and purification of undecaprenyl diphosphate synthase. No sequence similarity between E- and Z-prenyl diphosphate synthases (1998), J. Biol. Chem., 273, 19476-19481.
[Fujihashi 2001] Fujihashi, M.; Zhang, Y.W.; Higuchi, Y.; Li, X.Y.; Koyama, T.; Miki, K. Crystal structure of cis-prenyl chain elongating enzyme, undecaprenyl diphosphate synthase (2001), Proc. Natl. Acad. Sci. USA, 98, 4337-4342.
[Kharel 2001] Kharel, Y.; Zhang, Y.W.; Fujihashi, M.; Miki, K.; Koyama, T. Identification of significant residues for homoallylic substrate binding of Micrococcus luteus B-P 26 undecaprenyl diphosphate synthase (2001), J. Biol. Chem., 276, 28459-28464.
[Fujikura 2003] Fujikura, K.; Zhang, Y.W.; Fujihashi, M.; Miki, K.; Koyama, T. Mutational analysis of allylic substrate binding site of Micrococcus luteus B-P 26 undecaprenyl diphosphate synthase (2003), Biochemistry, 42, 4035-4041.
[Khare 2003] Khare, Y.; Zhang, Y.W.; Fujihashi, M.; Miki, K.; Koyama, T. Significance of highly conserved aromatic residues in Micrococcus luteus B-P 26 undecaprenyl diphosphate synthase (2003), J. Biochem., 134, 819-826.
[Takahashi 2006] Takahashi, S.; Koyama, T. Structure and function of cis-prenyl chain elongating enzymes (2006), Chem. Rec., 6, 194-205.
[Kharel 2006] Kharel, Y.; Takahashi, S.; Yamashita, S.; Koyama, T. Manipulation of prenyl chain length determination mechanism of cis-prenyltransferases (2006), FEBS J., 273, 647-657.
[Fujikura 2008] Fujikura, K.; Maki, Y.; Ohya, N.; Satoh, M.; Koyama, T. Kinetic studies of Micrococcus luteus B-P 26 undecaprenyl diphosphate synthase reaction using 3-desmethyl allylic substrate analogs (2008), Biosci. Biotechnol. Biochem., 72, 851-855.
[Fujihashi 1999] Fujihashi, M.; Shimizu, N.; Zhang, Y.W.; Koyama, T.; Miki, K. Crystallization and preliminary X-ray diffraction studies of undecaprenyl diphosphate synthase from Micrococcus luteus B-P 26 (1999), Acta Crystallogr. Sect. D, 55, 1606-1607.
[Ohnuma 1989] Ohnuma, S.; Koyama, T.; Ogura, K. Kinetic studies on the prenyl chain elongation by undecaprenyl diphosphate synthase with artificial substrate homologues (1989), FEBS Lett., 257, 71-74.
[Teng 2012] Teng, K.; Liang, P. Structures, mechanisms and inhibitors of undecaprenyl diphosphate synthase: A cis-prenyltransferase for bacterial peptidoglycan biosynthesis (2012), Bioorg. Chem., 43, 51-57.
[Inaoka 2012] Inaoka, T.; Ochi, K. Undecaprenyl pyrophosphate involvement in susceptibility of Bacillus subtilis to rare earth elements (2012), J. Bacteriol., 194, 5632-5637.
[Lee 2013] Lee, Y.; Helmann, J. Reducing the level of undecaprenyl pyrophosphate synthase has complex effects on susceptibility to cell wall antibiotics (2013), Antimicrob. Agents Chemother., 57, 4267-4275.
[Inokoshi 2016] Inokoshi, J.; Nakamura, Y.; Komada, S.; Komatsu, K.; Umeyama, H.; Tomoda, H. Inhibition of bacterial undecaprenyl pyrophosphate synthase by small fungal molecules (2016), J. Antibiot., 2016, 1-8.
[Zhu 2015] Zhu, W.; Wang, Y.; Li, K.; Gao, J.; Huang, C.H.; Chen, C.C.; Ko, T.P.; Zhang, Y.; Guo, R.T.; Oldfield, E. Antibacterial drug leads: DNA and enzyme multitargeting (2015), J. Med. Chem., 58, 1215-1227.
[Farha 2015] Farha, M.A.; Czarny, T.L.; Myers, C.L.; Worrall, L.J.; French, S.; Conrady, D.G.; Wang, Y.; Oldfield, E.; Strynadka, N.C.; Brown, E.D. Antagonism screen for inhibitors of bacterial cell wall biogenesis uncovers an inhibitor of undecaprenyl diphosphate synthase (2015), Proc. Natl. Acad. Sci. USA, 112, 11048-11053.
[Wang 2016] Wang, Y.; Desai, J.; Zhang, Y.; Malwal, S.R.; Shin, C.J.; Feng, X.; Sun, H.; Liu, G.; Guo, R.T.; Oldfield, E. Bacterial cell growth inhibitors targeting undecaprenyl diphosphate synthase and undecaprenyl diphosphate phosphatase (2016), ChemMedChem, 11, 2311-2319 .
[Czarny 2016] Czarny, T.L.; Brown, E.D. A small-molecule screening platform for the discovery of inhibitors of undecaprenyl diphosphate synthase (2016), ACS Infect. Dis., 2, 489-499 .
[Concha 2016] Concha, N.; Huang, J.; Bai, X.; Benowitz, A.; Brady, P.; Grady, L.C.; Kryn, L.H.; Holmes, D.; Ingraham, K.; Jin, Q.; Pothier Kaushansky, L.; McCloskey, L.; Messer, J.A.; OKeefe, H.; Patel, A.; Satz, A.L.; Sinnamon, R.H.; Schneck, J.; Skinner, S.R.; Summerfield, J.; Taylor, A.; Taylor, J.D.; Evindar, G.; S, S.t. Discovery and characterization of a class of pyrazole inhibitors of bacterial undecaprenyl pyrophosphate synthase (2016), J. Med. Chem., 59, 7299-7304 .